Organism: Homo sapiens
Source: TRRUST v2
Content: regulatory links found by sentence-based text mining and checked by hand

Activated targets (2):
- DBH (dopamine beta-hydroxylase): PMID 16280598, 11034547
- TLX2 (T cell leukemia homeobox 2): PMID 20044949

Transcription factor: PHOX2A (paired like homeobox 2A)
